EC 2.1.1.391: demethylgadusol O-methyltransferase

Other names: desmethyl gadusol O-methyltransferase; gadusol synthase
Class: Transferases (EC 2.-.-.-) > Transferring one-carbon groups (EC 2.1.-.-) > Methyltransferases (EC 2.1.1.-)
Reaction catalysed:
- demethylgadusol + S-adenosyl-L-methionine = gadusol + S-adenosyl-L-homocysteine + H(+)
Rhea reactions: demethylgadusol + S-adenosyl-L-methionine = gadusol + S-adenosyl-L-homocysteine + H(+) (RHEA:78171)
Comments:
- The enzyme, present in egg-laying vertebrates, is involved in biosynthesis of the UV absorbing compound gadusol.
- It is a bifunctional enzyme that also catalyzes EC 1.3.1.126.
